Relations of Homo sapiens PDE7A in KEGG, through Pathway Commons
Pathway Commons derived these pairs by rule from the database's reactions. Any PMIDs belong to those reactions, and may not test the pair.

PDE7A catalyses a step that precedes the step catalysed by ACSL4; ACSM5; ACSS2; ADPGK; ASNS; ASS1; CARNS1; FBP1; HLCS; LIPT1; NADSYN1; PPCS; SEPHS1; SLC27A5.